monoanhydrobacterioruberin (cpd32574) in ModelSEED biochemistry

formula C50H74O3, charge 0, mass 723.133; SMILES CC(C)=CC[C@@H](/C=C/C(C)=C/C=C/C(C)=C/C=C/C(C)=C/C=C/C=C(C)/C=C/C=C(C)/C=C/C=C(C)/C=C/[C@H](CCC(C)(C)O)C(C)(C)O)C(C)(C)O; InChIKey YZHIJCLHPFRXMT-HUITWBMXSA-N

Synonyms: (3S,4E,6E,8E,10E,12E,14E,16E,18E,20E,22E,24E,26E,28E,30S)-30-(2-hydroxypropan-2-yl)-2,6,10,14,19,23,27,33-octamethyl-3-(3-methylbut-2-en-1-yl)tetratriaconta-4,6,8,10,12,14,16,18,20,22,24,26,28-tridecaene-2,33-diol

MetaCyc CPD-18021; ChEBI 87122

Formed in:
- (2S,2'S)-2,2'-bis(3-hydroxy-3-methylbutyl)-3,4,3',4'-tetradehydro-1,2,1',2'-tetrahydro-y,y-carotene-1,1'-diol <=> H2O + monoanhydrobacterioruberin (rxn40691)
Consumed in:
- monoanhydrobacterioruberin <=> H2O + 2,2'-bis-(3-methylbut-2-enyl)-3,4,3',4'-tetradehydro-1,2,1',2'-tetrahydro-psi,psi-carotene-1,1-diol (rxn45953)